Fatty acid biosynthesis (dodecanoic acid in Acinetobacter baumannii ATCC 19606 = CIP 70.34 = JCM 6841
Subsystem of Curated model of A. baumannii ATCC 19606 (BioModels MODEL2406250008), a genome-scale metabolic model of Acinetobacter baumannii ATCC 19606 = CIP 70.34 = JCM 6841. It holds 1 reaction and 8 genes.

1. synthesis of dodecanoyl-[acyl-carrier protein], EC 1.1.1.100, 1.3.1.9, 2.3.1.41, 2.3.1.180, 4.2.1.-
   Acetyl-[acyl-carrier protein] + 5 Malonyl-[acyl-carrier protein] + 10 NADPH -> 10 NADP+ + Dodecanoyl-[acyl-carrier protein] + 5 CO2 + 5 Acyl-carrier protein  (cytoplasm)
   Genes: PROKKA_03462 and PROKKA_00604 and (PROKKA_03267 or PROKKA_02588 or PROKKA_02772 or PROKKA_00377) and PROKKA_00091 and PROKKA_02657

Genes: PROKKA_03462, PROKKA_00604, PROKKA_03267, PROKKA_02588, PROKKA_02772, PROKKA_00377, PROKKA_00091, PROKKA_02657